Caption: Diagram showing how EVs produced by pluripotent ESCs delay cellular senescence. The MVs and exosomes produced by ESCs are coated with fibronectin, which can engage and activate integrins expressed in target cells. This results in the activation of a signaling pathway that inhibits GSK3β, increases the stability of Nrf2, and suppresses the accumulation of ROS that would otherwise trigger cells to undergo senescence
Paper: Embryonic stem cell-derived extracellular vesicles delay cellular senescence by inhibiting oxidative stress. Shun Enomoto, et al. J Biol Chem. 2025 Dec;301(12). PMC12648614, F8
Pathway figure: Diagram showing how EVs produced by pluripotent ESCs delay cellular senescence
